SynGO synapse annotation of Lama5
GO-CAM causal activity model. Organism: Mus musculus.
Rationale: Fig.1: "Laminin α5 Is Deposited at Synapses by Hippocampal Neurons" - "Hippocampal Neurons Deposit the ECM Protein Laminin α5 at Synapses" - "Laminin α5 Is Delivered by the Postsynaptic Neuron" 9/7/2018 Pim - Laminin is a known component of the ECM.. Experimental description: - "Conditional allele Lama5 mice (Nguyen et al., 2005) ..." - Species of overexpressed Laminin alpha5 is not stated in the paper.
Gene products: Lama5

Annotated activities:
1. activity of Lama5 [cell fractionation, cell-based assay, confocal microscopy, immunodetection assay, over expression analysis, qualitative western immunoblotting: PMID 29091766]
   occurs in: extracellular matrix of synaptic cleft (part of glutamatergic synapse (part of hippocampal formation)) [PMID 29091766]